Relations of Homo sapiens L-Normetanephrine in Recon X, through Pathway Commons
The pairs below are inferred automatically from reactions and complexes. Any citations are for those, not for the pair itself.

L-Normetanephrine is produced from S-adenosyl-L-methionine; noradrenaline.
L-Normetanephrine is used to produce 3-methoxy-4-hydroxyphenylglycolaldehyde [PMID 8920635, 9653080, 15035803]; ammonium [PMID 8920635, 9653080, 15035803]; hydrogen peroxide [PMID 8920635, 9653080, 15035803].